Mitf (MGI:MGI:104554)
GO-CAM causal activity model. Organism: Mus musculus.

Annotated activities:
- Mitf has DNA binding [direct assay: PMID 14575687]
- Mitf has DNA-binding transcription factor activity [direct assay: PMID 12235125]
- Mitf has DNA-binding transcription factor activity, RNA polymerase II-specific; input Dct [direct assay: PMID 15729346]
- Mitf has RNA polymerase II cis-regulatory region sequence-specific DNA binding [direct assay: PMID 23980096]
- Mitf has chromatin binding; input Dct [direct assay: PMID 15729346]
- Mitf acts causally upstream of or within cell differentiation (occurs in skin; results in acquisition of features of melanoblast) [mutant phenotype: PMID 9199364]
- Mitf acts causally upstream of or within regulation of gene expression (occurs in osteoclast; occurs in bone; input Bcl2) [mutant phenotype: PMID 12086670]
- Mitf acts causally upstream of or within pigmentation (occurs in hair) [mutant phenotype: PMID 12086670]
- Mitf acts causally upstream of or within positive regulation of transcription by RNA polymerase II (input Dct) [genetic interaction: PMID 15729346]
- Mitf acts causally upstream of or within camera-type eye development (results in development of retina) [genetic interaction: PMID 15576400]
- Mitf acts causally upstream of or within Wnt signaling pathway [direct assay: PMID 12235125]
- Mitf acts causally upstream of or within melanocyte differentiation (results in acquisition of features of melanocyte) [mutant phenotype: PMID 12086670]
- Mitf acts causally upstream of or within regulation of osteoclast differentiation [mutant phenotype: PMID 11930005]
- Mitf acts causally upstream of or within cell fate commitment [mutant phenotype: PMID 15576400]
- Mitf acts causally upstream of or within negative regulation of apoptotic process [mutant phenotype: PMID 12086670]
- Mitf acts causally upstream of or within pigmentation (occurs in melanocyte) [genetic interaction: PMID 12086670]
- Mitf acts causally upstream of or within positive regulation of transcription by RNA polymerase II [direct assay: PMID 17442941]
- Mitf acts causally upstream of or within pigmentation [mutant phenotype: PMID 2379821]
- Mitf acts causally upstream of or within bone remodeling [mutant phenotype: PMID 12086670]
- Mitf acts causally upstream of or within melanocyte differentiation [mutant phenotype: PMID 2379821]
- Mitf acts causally upstream of or within regulation of cell population proliferation [direct assay: PMID 12235125]
- Mitf acts causally upstream of or within positive regulation of DNA-templated transcription [direct assay: PMID 14575687]
- Mitf acts causally upstream of or within osteoclast differentiation (results in acquisition of features of osteoclast) [mutant phenotype: PMID 12086670]
- Mitf acts causally upstream of or within regulation of transcription by RNA polymerase II [direct assay: PMID 12235125]
- Mitf has protein binding; input Pias3 [physical interaction: PMID 17442941]
- Mitf has sequence-specific DNA binding [sequence alignment: PMID 12086670]
Other statements:
- Mitf (located in nucleus) [curator inference: PMID 14575687]